Agap2, ArfGAP with GTPase domain, ankyrin repeat and PH domain 2 (Mus musculus)

Lipid-related gene in the LIPID MAPS Proteome Database (LMP003961). Gene ID 216439. UniProt Q3UHD9.

Synonyms: AGAP-2; Centg1; PIKE; cnt-g1; mKIAA0167
Map Location: 10 D3 10
Summary: The protein encoded by this gene is a member of the centaurin GTPase family. This gene product regulates the activity of multiple kinases, including PI3K. Reduced expression of this gene results in multiple defects, including neural deficiencies, while increased expression of this gene has been observed in some tumors. Alternative splicing results in multiple protein isoforms. [provided by RefSeq, Jul 2014]
Enzyme Regulation: GAP activity is stimulated by phosphatidylinositol 4,5-bisphosphate (PIP2) and, to a lesser extent, by phosphatidylinositol 3,4,5-trisphosphate (PIP3). Phosphatidic acid potentiates PIP2 stimulation (By similarity). {ECO:0000250}.
Function: GTPase-activating protein (GAP) for ARF1 and ARF5, which also shows strong GTPase activity. Participates in the prevention of neuronal apoptosis by enhancing PI3 kinase activity. Aids the coupling of metabotropic glutamate receptor 1 (GRM1) to cytoplasmic PI3 kinase by interacting with Homer scaffolding proteins, and also seems to mediate anti-apoptotic effects of NGF by activating nuclear PI3 kinase (By similarity). {ECO:0000250}.
Similarity: Belongs to the centaurin gamma-like family. {ECO:0000305}.
Similarity: Contains 1 Arf-GAP domain. {ECO:0000255 PROSITE- ProRule:PRU00288}.
Similarity: Contains 1 PH domain. {ECO:0000255 PROSITE- ProRule:PRU00145}.
Similarity: Contains 2 ANK repeats. {ECO:0000255 PROSITE- ProRule:PRU00023}.
Subcellular Location: Cytoplasm. Nucleus {ECO:0000250}.
Subunit: Interacts with EPB41L1, PLCG1, NF2, HOMER1 and HOMER2. {ECO:0000250}.
KEGG pathways: Endocytosis; FoxO signaling pathway
BioCyc pathways: cyclic AMP biosynthesis
Reactome pathways: Axon guidance; Developmental Biology; Netrin-1 signaling
GO function: ARF GTPase activator activity (IEA); GTP binding (IEA); protein kinase activator activity (IEA); zinc ion binding (IEA)
GO process: mammary gland alveolus development (IMP); negative regulation of apoptotic process (IMP); negative regulation of extrinsic apoptotic signaling pathway in absence of ligand (IEA); positive regulation of JAK-STAT cascade (IMP); positive regulation of mammary gland epithelial cell proliferation (IMP); positive regulation of transcription from RNA polymerase II promoter (IMP); regulation of ARF GTPase activity (IEA); small GTPase mediated signal transduction (IEA)
GO component: mitochondrion (IEA); nucleolus (IEA)
Domains: Ankyrin repeat; Ankyrin repeat-containing domain; Arf GTPase activating protein; Mitochondrial Rho-like; P-loop containing nucleoside triphosphate hydrolase; Pleckstrin homology domain; Pleckstrin homology-like domain